Pathway: CTP biosynthesis via salvage pathway
Organism: Yersinia pestis (strain Pestoides F)

Class: Pyrimidine metabolism

Sub-pathway: CTP from cytidine
Step 1 of 3: Uridine kinase, gene udk (YPDSF_1452), UniProt A4TKM7, EC 2.7.1.48
  uridine + ATP = UMP + ADP + H(+) [RHEA:16825]
  cytidine + ATP = CMP + ADP + H(+) [RHEA:24674]
  Location: Cytoplasm
  Evidence for the pathway: by sequence model
